Drug: Thiabendazole (USP)
KEGG drug D00372
Also called: Tiabendazole (JAN/INN); Mintezol (TN)

[Properties]
- Formula: C10H7N3S
- Exact mass: 201.0361
- Mol weight: 201.25

[Efficacy]
- Anthelmintic, Antifungal

[Class]
- Antifungal
- DG01883  Imidazole antifungal

[Classification]
- Anatomical Therapeutic Chemical (ATC) classification > D DERMATOLOGICALS > D01 ANTIFUNGALS FOR DERMATOLOGICAL USE > D01A ANTIFUNGALS FOR TOPICAL USE > D01AC Imidazole and triazole derivatives > D01AC06 Tiabendazole
- Anatomical Therapeutic Chemical (ATC) classification > P ANTIPARASITIC PRODUCTS, INSECTICIDES AND REPELLENTS > P02 ANTHELMINTICS > P02C ANTINEMATODAL AGENTS > P02CA Benzimidazole derivatives > P02CA02 Tiabendazole
- Drug groups > Antifungal > DG01883  Imidazole antifungal
- Antimicrobials > Antifungals > Ergosterol biosynthesis inhibitor > Imidazole
- Antimicrobials > Antiparasitics > Antinematodal agents > Benzimidazole derivatives

[Comment]
- Benzimidazole derivative
- Same as: C07131
- ATC code: D01AC06 P02CA02

[Cross-references]
- CAS: 148-79-8
- PubChem: 7847438
- PDB-CCD: TMG[PDBj]
- LigandBox: D00372
- NIKKAJI: J2.961K
